HMS1 regulon
Saccharomyces cerevisiae S288C, Gene Ontology annotations (SGD)

Regulator gene: S000005558, Hms1p

Targets (1):
- MEP2 (S000005086), ammonium permease MEP2: target of RNA polymerase II cis-regulatory region sequence-specific DNA binding, direct assay, PMID 39756762
